Organism: Escherichia coli O6:H1 (strain CFT073 / ATCC 700928 / UPEC)

Member: Chitooligosaccharide deacetylase, gene chbG (c2132), UniProt Q8FH10, EC 3.5.1.105
  N,N'-diacetylchitobiose + H2O = N-acetyl-beta-D-glucosaminyl-(1->4)-D-glucosamine + acetate [RHEA:27469]
  diacetylchitobiose-6'-phosphate + H2O = N'-monoacetylchitobiose-6'-phosphate + acetate [RHEA:35083]
  Cofactors: Mg(2+)
  Location: Cytoplasm
  Evidence for the pathway: by sequence model

Pathway: chitin degradation (glycan degradation) in Escherichia coli O6:H1 (strain CFT073 / ATCC 700928 / UPEC).
